EC 2.5.1.113: [CysO sulfur-carrier protein]-thiocarboxylate-dependent cysteine synthase (BRENDA)
Reaction: O-phospho-L-serine + [CysO sulfur-carrier protein]-Gly-NH-CH2-C(O)SH = [CysO sulfur-carrier protein]-Gly-NH-CH2-C(O)-S-L-cysteine + phosphate
Class: Transferases > Transferring alkyl or aryl groups, other than methyl groups > Transferring alkyl or aryl groups, other than methyl groups (only sub-subclass identified to date)
Synonyms: CysM, Cysteine synthase, O-phosphoserine sulfhydrylase, O-phosphoserine-specific cysteine synthase
MetaCyc pathways: L-cysteine biosynthesis V (mycobacteria)

OLeary, S.E.; Jurgenson, C.T.; Ealick, S.E.; Begley, T.P. O-Phospho-l-serine and the thiocarboxylated sulfur carrier protein CysO-COSH are substrates for CysM, a cysteine synthase from Mycobacterium tuberculosis (2008), Biochemistry, 47, 11606-11615.
Organisms: Mycobacterium tuberculosis
Natural substrates and products: O-phospho-L-serine + [CysO sulfur-carrier protein]-Gly-NH-CH2-C(O)SH -> [CysO sulfur-carrier protein]-Gly-NH-CH2-C(O)-S-L-cysteine + phosphate (the specificity of the enzyme for the physiological sulfide equivalent [CysO sulfur-carrier protein]-Gly-NH-CH2-C(O)SH is more than 3 orders of magnitude greater than that for bisulfide)
Substrates and products: O-acetyl-L-serine + [CysO sulfur-carrier protein]-Gly-NH-CH2-C(O)SH -> ? (the specificity of the enzyme for its amino acid substrate is more than 500fold greater for O-phospho-L-serine than for O-acetyl-L-serine)
Cofactors: pyridoxal 5'-phosphate
Cloning: expressed in Escherichia coli BL21(DE3) cells
Purification: nickel affinity column chromatography
Names used: CysM; Cysteine synthase

Agren, D.; Schnell, R.; Oehlmann, W.; Singh, M.; Schneider, G. Cysteine synthase (CYSM) of Mycobacterium tuberculosis is an O-phosphoserine sulfhydrylase: Evidence for an alternative cysteine biosynthesis pathway in mycobacteria (2008), J. Biol. Chem., 283, 31567-31574.
Organisms: Mycobacterium tuberculosis, Mycobacterium tuberculosis H37Rv
Protein: cysM (P9WP53) [Mycobacterium tuberculosis, Mycobacterium tuberculosis H37Rv]
Natural substrates and products: O-phospho-L-serine + [CysO sulfur-carrier protein]-Gly-NH-CH2-C(O)SH -> [CysO sulfur-carrier protein]-Gly-NH-CH2-C(O)-S-L-cysteine + phosphate [Mycobacterium tuberculosis, Mycobacterium tuberculosis H37Rv]
Substrates and products: no activity with O-acetyl-L-serine [Mycobacterium tuberculosis, Mycobacterium tuberculosis H37Rv]
Cofactors: pyridoxal 5'-phosphate (dependent on) [Mycobacterium tuberculosis]
kcat: 0.1 s-1 for O-phospho-L-serine (at pH 7.5 and 37°C) [Mycobacterium tuberculosis]
Variants: R220A (the mutant shows reduced activity with O-phospho-L-serine and increased activity with O-acetyl-L-serine compared to the wild type enzyme) [Mycobacterium tuberculosis]
Crystal structure: sitting drop vapor diffusion method, using 0.1 M Tris-HCl, pH 7.25-7.5, 0.1 M K2HPO4, 4.3 M NaCl [Mycobacterium tuberculosis]
Cloning: expressed in Escherichia coli BL21(DE3) cells [Mycobacterium tuberculosis]
Purification: Ni-NTA column chromatography, Superdex-200 gel filtration, and Sephadex G-25 gel filtration [Mycobacterium tuberculosis]
Names used: CysM [Mycobacterium tuberculosis]; O-phosphoserine sulfhydrylase [Mycobacterium tuberculosis]; O-phosphoserine-specific cysteine synthase [Mycobacterium tuberculosis]

Jurgenson, C.T.; Burns, K.E.; Begley, T.P.; Ealick, S.E. Crystal structure of a sulfur carrier protein complex found in the cysteine biosynthetic pathway of Mycobacterium tuberculosis (2008), Biochemistry, 47, 10354-10364.
Organisms: Mycobacterium tuberculosis, Mycobacterium tuberculosis H37Rv
Natural substrates and products: O-acetyl-L-serine + [CysO sulfur-carrier protein]-Gly-NH-CH2-C(O)SH -> [CysO sulfur-carrier protein]-Gly-NH-CH2-C(O)-S-L-cysteine + acetate [Mycobacterium tuberculosis, Mycobacterium tuberculosis H37Rv]
Cofactors: pyridoxal 5'-phosphate [Mycobacterium tuberculosis]
Subunits: homodimer (x-ray crystallography) [Mycobacterium tuberculosis]
Crystal structure: native enzyme bound to CysO sulfur-carrier protein, hanging drop vapor diffusion method, using 7-10% PEG (w/v) 4000, 0.1 M sodium citrate, pH 5.8, and 0.2 M ammonium acetate at 22°C [Mycobacterium tuberculosis]
Cloning: expressed in Escherichia coli B834(DE3) and BL21(DE3) cells [Mycobacterium tuberculosis]
Purification: Ni-NTA column chromatography [Mycobacterium tuberculosis]
Names used: CysM [Mycobacterium tuberculosis]

Agren, D.; Schnell, R.; Schneider, G. The C-terminal of CysM from Mycobacterium tuberculosis protects the aminoacrylate intermediate and is involved in sulfur donor selectivity (2009), FEBS Lett., 583, 330-336.
Organisms: Mycobacterium tuberculosis, Mycobacterium tuberculosis H37Rv
Protein: cysM (P9WP53) [Mycobacterium tuberculosis, Mycobacterium tuberculosis H37Rv]
Natural substrates and products: O-phospho-L-serine + [CysO sulfur-carrier protein]-Gly-NH-CH2-C(O)SH -> [CysO sulfur-carrier protein]-Gly-NH-CH2-C(O)-S-L-cysteine + phosphate [Mycobacterium tuberculosis, Mycobacterium tuberculosis H37Rv]
kcat/KM: 0.857 mM-1 s-1 for [CysO sulfur-carrier protein]-Gly-NH-CH2-C(O)SH (deletion mutant DELTA319-323, at pH 7.5 and 37°C) [Mycobacterium tuberculosis]; 1.34 mM-1 s-1 for O-phospho-L-serine (wild type enzyme, at pH 7.5 and 37°C) [Mycobacterium tuberculosis]; 8.85 mM-1 s-1 for O-phospho-L-serine (deletion mutant DELTA319-323, at pH 7.5 and 37°C) [Mycobacterium tuberculosis]; 146 mM-1 s-1 for [CysO sulfur-carrier protein]-Gly-NH-CH2-C(O)SH (wild type enzyme, at pH 7.5 and 37°C) [Mycobacterium tuberculosis]
Variants: DELTA319-323 (the deletion mutant shows increased catalytic efficiency for O-phospho-L-serine and reduced catalytic efficiency for [CysO sulfur-carrier protein]-Gly-NH-CH2-C(O)SH) [Mycobacterium tuberculosis]
Subunits: homodimer (x-ray crystallography) [Mycobacterium tuberculosis]
Cloning: expressed in Escherichia coli BL21(DE3) cells [Mycobacterium tuberculosis]
Purification: Ni-NTA affinity column chromatography and Sephadex 200 gel filtration [Mycobacterium tuberculosis]
Names used: CysM [Mycobacterium tuberculosis]

Burns-Huang, K.; Mundhra, S. Mycobacterium tuberculosis cysteine biosynthesis genes mec+-cysO-cysM confer resistance to clofazimine (2019), Tuberculosis, 115, 63-66 .
Organisms: Mycobacterium tuberculosis, Mycobacterium tuberculosis H37Rv
Natural substrates and products: O-phospho-L-serine + [CysO sulfur-carrier protein]-Gly-NH-CH2-C(O)SH -> [CysO sulfur-carrier protein]-Gly-NH-CH2-C(O)-S-L-cysteine + phosphate [Mycobacterium tuberculosis, Mycobacterium tuberculosis H37Rv]
Names used: CysM [Mycobacterium tuberculosis]; Rv1336 [Mycobacterium tuberculosis]